Equation: (S)-2-benzylsuccinate + succinyl-CoA = (S)-2-benzylsuccinyl-CoA + succinate
Left side:
- (S)-2-benzylsuccinate: CHEBI:188358; formula C11H10O4, charge -2; SMILES O=C([O-])C[C@H](Cc1ccccc1)C(=O)[O-]
- succinyl-CoA [succinyl-CoA(5−)]: CHEBI:57292; formula C25H35N7O19P3S, charge -5; SMILES CC(C)(COP(=O)([O-])OP(=O)([O-])OC[C@H]1O[C@@H](n2cnc3c(N)ncnc32)[C@H](O)[C@@H]1OP(=O)([O-])[O-])[C@@H](O)C(=O)NCCC(=O)NCCSC(=O)CCC(=O)[O-]
Right side:
- (S)-2-benzylsuccinyl-CoA [(S)-2-benzylsuccinyl-CoA(5−)]: CHEBI:188359; formula C32H41N7O19P3S, charge -5; SMILES CC(C)(COP(=O)([O-])OP(=O)([O-])OC[C@H]1O[C@@H](n2cnc3c(N)ncnc32)[C@H](O)[C@@H]1OP(=O)([O-])[O-])[C@@H](O)C(=O)NCCC(=O)NCCSC(=O)[C@H](CC(=O)[O-])Cc1ccccc1
- succinate [succinate(2−)]: CHEBI:30031; formula C4H4O4, charge -2; SMILES O=C([O-])CCC(=O)[O-]
Reaction SMILES (left to right): O=C([O-])C[C@H](CC1=CC=CC=C1)C(=O)[O-].CC(C)(COP(=O)([O-])OP(=O)([O-])OC[C@H]1O[C@@H](N2C=NC3=C2N=CN=C3N)[C@H](O)[C@@H]1OP(=O)([O-])[O-])[C@@H](O)C(=O)NCCC(=O)NCCSC(=O)CCC(=O)[O-]>>CC(C)(COP(=O)([O-])OP(=O)([O-])OC[C@H]1O[C@@H](N2C=NC3=C2N=CN=C3N)[C@H](O)[C@@H]1OP(=O)([O-])[O-])[C@@H](O)C(=O)NCCC(=O)NCCSC(=O)[C@H](CC(=O)[O-])CC1=CC=CC=C1.O=C([O-])CCC(=O)[O-]
Status: approved, chemically balanced.

Enzymes curated in Swiss-Prot (1 proteins, 1 organisms):
- Aromatoleum aromaticum (strain DSM 19018 / LMG 30748 / EbN1) (Azoarcus sp. (strain EbN1)): iaaL (Q5P5Z3; experimental; PMID:27102732)

Literature: PMID:27102732

Enzyme classification: EC 2.8.3.28, phenylsuccinyl-CoA transferase
Rhea entry RHEA:69743.
